4-chloroestradiol
Homo sapiens, Comparative Toxicogenomics Database, MeSH C057954

4-chloroestradiol results in increased activity of protein:
- NR1I3 (PMID 28927721)
